PIK3R3, phosphoinositide-3-kinase, regulatory subunit 3 (gamma) (Macaca mulatta)

Lipid-related gene in the LIPID MAPS Proteome Database (LMP014569). Gene ID 707310. UniProt F7GR36.

Alternate names: phosphatidylinositol 3-kinase regulatory subunit gamma; phosphoinositide-3-kinase, regulatory subunit 3 (p55, gamma);
Map Location: chromosome:1
KEGG pathways: Acute myeloid leukemia; Adrenergic signaling in cardiomyocytes; Aldosterone-regulated sodium reabsorption; Amoebiasis; AMPK signaling pathway; Apoptosis; Bacterial invasion of epithelial cells; B cell receptor signaling pathway; cAMP signaling pathway; Carbohydrate digestion and absorption; cGMP-PKG signaling pathway; Chagas disease (American trypanosomiasis); Chemokine signaling pathway; Cholinergic synapse; Chronic myeloid leukemia; Colorectal cancer; Endometrial cancer; Epstein-Barr virus infection; ErbB signaling pathway; Estrogen signaling pathway; Fc epsilon RI signaling pathway; Fc gamma R-mediated phagocytosis; Focal adhesion; FoxO signaling pathway; Glioma; Hepatitis B; Hepatitis C; HIF-1 signaling pathway; HTLV-I infection; Inflammatory mediator regulation of TRP channels; Influenza A; Insulin signaling pathway; Jak-STAT signaling pathway; Leukocyte transendothelial migration; Measles; Melanoma; mTOR signaling pathway; Natural killer cell mediated cytotoxicity; Neurotrophin signaling pathway; Non-alcoholic fatty liver disease (NAFLD); Non-small cell lung cancer; Osteoclast differentiation; Oxytocin signaling pathway; Pancreatic cancer; Pathways in cancer; Phosphatidylinositol signaling system; PI3K-Akt signaling pathway; Platelet activation; Progesterone-mediated oocyte maturation; Prolactin signaling pathway; Prostate cancer; Proteoglycans in cancer; Rap1 signaling pathway; Ras signaling pathway; Regulation of actin cytoskeleton; Renal cell carcinoma; Signaling pathways regulating pluripotency of stem cells; Small cell lung cancer; T cell receptor signaling pathway; Thyroid hormone signaling pathway; TNF signaling pathway; Toll-like receptor signaling pathway; Toxoplasmosis; Type II diabetes mellitus; VEGF signaling pathway; Viral carcinogenesis
GO function: kinase activity (IEA); phosphatidylinositol 3-kinase regulator activity (IEA)
GO component: phosphatidylinositol 3-kinase complex (IEA)
Domains: PI3 kinase, P85 regulatory subunit; SH2 domain